Guaiol
KEGG compound C09676

[Properties]
* Formula: C15H26O
* Exact mass: 222.1984
* Mol weight: 222.37

[Classification]
* Lipids > PR  Prenol lipids > PR01 Isoprenoids > PR0103 C15 isoprenoids (sesquiterpenes) > PR010341 Guaiane sesquiterpenoids
* Phytochemical compounds > Terpenoids > Sesquiterpenoids (C15) > Eudesmanes

[Cross-references]
* CAS: 489-86-1
* PubChem: 11866
* LIPIDMAPS: LMPR0103410007
* KNApSAcK: C00003139
* NIKKAJI: J252.480E
